Pathway figure: IDO2-AhR axis as central regulator of the kynurenine pathway in glioblastoma
Paper: IDO2-AhR axis as central regulator of the kynurenine pathway in glioblastoma. Arnaud Jacquerie, et al. J Neurooncol. 2025 Jun 5;174(3). PMC12263720, F4
Candidate Homo sapiens genes, from OCR of the figure and alias matching: IDO1, TDO2, AHR, IDO2

Caption: The IDO2-AhR Axis as Central Driver of the Kynurenine Pathway in Glioblastoma
